MNXR201224: beta-tubulin-glutamate ligase

Reaction: L-glutamyl-[beta-tubulin] (MNXM1563284) + ATP (MNXM3) + L-glutamate (MNXM741173) = gamma-L-glutamyl-L-glutamyl-[beta-tubulin] (MNXM1563286) + ADP (MNXM40333) + phosphate (MNXM9)
Not balanced or not checked.
Compounds:
- L-glutamyl-[beta-tubulin] (MNXM1563284; rheaG:17629)
- ATP (MNXM3; chebi:30616), C10H12N5O13P3, charge -4, SMILES NC1=NC=NC2=C1N=CN2[C@@H]1O[C@H](COP(=O)([O-])OP(=O)([O-])OP(=O)([O-])[O-])[C@@H](O)[C@H]1O
- L-glutamate (MNXM741173; chebi:29985), C5H8NO4, charge -1, SMILES [NH3+][C@@H](CCC(=O)[O-])C(=O)[O-]
- gamma-L-glutamyl-L-glutamyl-[beta-tubulin] (MNXM1563286; rheaG:17631)
- ADP (MNXM40333; chebi:456216), C10H12N5O10P2, charge -3, SMILES NC1=NC=NC2=C1N=CN2[C@@H]1O[C@H](COP(=O)([O-])OP(=O)([O-])[O-])[C@@H](O)[C@H]1O
- phosphate (MNXM9; chebi:43474), HO4P, charge -2, SMILES [H]OP(=O)([O-])[O-]
EC numbers: 6.3.2.62 (beta-tubulin-glutamate ligase)

The same reaction in each source database:
- Rhea 69196: L-glutamyl-[beta-tubulin] + L-glutamate + ATP = gamma-L-glutamyl-L-glutamyl-[beta-tubulin] + ADP + phosphate + H(+)
